Regulated entity: Cell_shape
Type: phenotype
Organism: Homo sapiens
Identifier: SIGNOR-PH182

Curated causal relations that act on it:
Erythrocytic spectrin (complex: SPTA1, SPTB) up-regulates Cell_shape (phenotype) (indirect).
  Evidence (PMID 24302288; Homo sapiens): Spectrin is multifunctional, and spectrin-based networks are important for maintaining the shape and mechanical properties of erythrocytes.

Non-erythrocytic spectrin (complex: SPTAN1, SPTB) up-regulates Cell_shape (phenotype) (indirect).
  Evidence (PMID 24302288; Homo sapiens): Spectrin is a large, cytoskeletal, and heterodimeric protein composed of modular structure of alpha and beta subunits, it typically contains 106 contiguous amino acid sequence motifs called "spectrin repeats". Spectrin is crucial for maintaining the stability and structure of the cell membrane and the shape of a cell